Organism: Limosilactobacillus reuteri subsp. reuteri (strain JCM 1112) (Lactobacillus reuteri)

Sub-pathway: AMP from ADP
Step 1 of 1: Adenylate kinase, gene adk (LAR_1373), UniProt B2G8V7, EC 2.7.4.3
  AMP + ATP = 2 ADP [RHEA:12973]
  Location: Cytoplasm
  Evidence for the pathway: by sequence model

Pathway: AMP biosynthesis via salvage pathway (purine metabolism) in Limosilactobacillus reuteri subsp. reuteri (strain JCM 1112) (Lactobacillus reuteri).
